bilirubin ditaurine
Homo sapiens, Comparative Toxicogenomics Database, MeSH C054146

Interactions in context:
- bilirubin ditaurine inhibits the reaction [SLCO1B1 protein results in increased import of estradiol-17 beta-glucuronide] (PMID 19560444)
